Organism: Colletotrichum gloeosporioides (Anthracnose fungus) (Glomerella cingulata)

Sub-pathway: 2-dehydro-3-deoxy-D-gluconate from pectin
Step 2 of 5: Pectate lyase B, gene PLB, UniProt O59939, EC 4.2.2.2
  Eliminative cleavage of (1->4)-alpha-D-galacturonan to give oligosaccharides with 4-deoxy-alpha-D-galact-4-enuronosyl groups at their non-reducing ends.
  Cofactors: Ca(2+)
  Location: Secreted
  Function: Acts as a virulence factor active in plant tissue maceration.

Pathway: pectin degradation (glycan metabolism) in Colletotrichum gloeosporioides (Anthracnose fungus) (Glomerella cingulata).
